Reaction: NAD+ + cis-1,2-Dihydronaphthalene-1,2-diol <-> NADH + H+ + Naphthalene-1,2-diol (SABIO-RK)